MNXR105941: Amino Acid-Polyamine-Organocation (APC)

Reaction: L-ornithine (MNXM741175) [side 1] + L-tyrosine (MNXM76) [side 2] = L-ornithine (MNXM741175) [side 2] + L-tyrosine (MNXM76) [side 1]
Mass and charge balanced. Transport between compartments.
Compounds:
- L-ornithine (MNXM741175; chebi:46911), C5H13N2O2, charge 1, SMILES [NH3+]CCC[C@H]([NH3+])C(=O)[O-]
- L-tyrosine (MNXM76; chebi:58315), C9H11NO3, charge 0, SMILES [NH3+][C@@H](CC1=CC=C(O)C=C1)C(=O)[O-]
EC numbers: 2.A.3.8.15

The same reaction in each source database:
- BiGG r2031 (Amino Acid-Polyamine-Organocation (APC)): Ornithine [cytosol] + L-Tyrosine [extracellular] = L-Tyrosine [cytosol] + Ornithine [extracellular]
- VMH r2031: L-tyrosine [cytosol] + Ornithine [extracellular] => Ornithine [cytosol] + L-tyrosine [extracellular]
